EC 2.4.1.19: cyclomaltodextrin glucanotransferase (BRENDA) (part 11 of 18)
Reaction: Cyclizes part of a (1->4)-alpha-D-glucan chain by formation of a (1->4)-alpha-D-glucosidic bond

Variants (continued):
- Y167H (the mutations increases the alpha:beta ratio in cyclodextrin product mixture from 3.4 to 7.8 in comparison with the wild type enzyme); Paenibacillus macerans [Song 2014]
- Y183R (the mutant has completely lost its ability to synthesize beta-cyclodextrin from soluble starch, and gamma-cyclodextrin and the larger cyclodextrins are the only cyclic oligosaccharides produced); Bacillus sp. G-825-6 [Sonnendecker 2019b]
- Y183R/D358R (the mutant almost completely loses its cyclization activity (1.3% activity compared to the wild type enzyme)); Bacillus sp. G-825-6 [Sonnendecker 2019b]
- Y183W (the mutant mainly produces gamma-cyclodextrin from soluble starch); Bacillus sp. G-825-6 [Sonnendecker 2019b]
- Y183W/D358R (the mutant shows very low beta-cyclodextrin cyclization activity and an increased formation of the larger cyclodextrins); Bacillus sp. G-825-6 [Sonnendecker 2019b]
- Y195F (strain 1011); Bacillus sp. (in: Bacteria) [Nakamura 1994]
- Y195I (the mutant produces less alpha-cyclodextrin, slightly more beta-cyclodextrin, and 3-4times more gamma-cyclodextrin than the wild type enzyme); Bacillus sp. (in: Bacteria) [Chen 2015]
- Y195I (the mutation drastically alters the cyclodextrin specificity of the enzyme by switching toward the synthesis of both beta- and gamma-cyclodextrins); Paenibacillus macerans [Xie 2014]
- Y195L (strain 1011); Bacillus sp. (in: Bacteria) [Nakamura 1994]
- Y195L (strain 1011, CGTase, in which Tyr-195 is replaced by a leucine residue, main initial product changed to gamma-cyclodextrin, absolute production being much larger than that of the wild-type); Bacillus sp. (in: Bacteria) [Nakamura 1994]
- Y195S (the mutant shows no cyclization (alpha-cyclodextrin-forming) and 200% hydrolysis (starch-degrading) activities compared to the wild type enzyme); Paenibacillus macerans [Han 2013b]
- Y195S (the mutant with enhanced maltodextrin specificity produces higher 2-O-D-glucopyranosyl-L-ascorbic acid yields than the wild type enzyme. Compared with the wild type enzyme, the mutant has lower cyclization activity and higher hydrolysis and disproportionation activity); Paenibacillus macerans [Han 2013b]
- Y195S/Q265K (compared with the wild type enzyme, the mutant has no cyclization activity and 498% hydrolysis and disproportionation activity); Paenibacillus macerans [Han 2013b]
- Y195S/Y260R (compared with the wild type enzyme, the mutant has lower cyclization activity and higher hydrolysis and disproportionation activity); Paenibacillus macerans [Han 2013b]
- Y260R (the mutant shows no cyclization (alpha-cyclodextrin-forming) and 226% hydrolysis (starch-degrading) activities compared to the wild type enzyme); Paenibacillus macerans [Han 2013b]
- Y260R (the mutant with enhanced maltodextrin specificity produces higher 2-O-D-glucopyranosyl-L-ascorbic acid yields than the wild type enzyme. Compared with the wild type enzyme, the mutant has lower cyclization activity and higher hydrolysis and disproportionation activity); Paenibacillus macerans [Han 2013b]
- Y260R/Q265K (compared with the wild type enzyme, the mutant has 8% cyclization activity and 213% hydrolysis activity); Paenibacillus macerans [Han 2013b]
- Y260R/Q265K/Y195S (the mutant shows 12% cyclization (alpha-cyclodextrin-forming) and 557% hydrolysis (starch-degrading) activities compared to the wild type enzyme); Paenibacillus macerans [Han 2013b]
- Y260R/Y195S (the mutant shows no cyclization (alpha-cyclodextrin-forming) and 492% hydrolysis (starch-degrading) activities compared to the wild type enzyme); Paenibacillus macerans [Han 2013b]
- Y89D (site-directed mutagenesis, the mutant shows a shift in substrate specificity towards the production of alpha-cyclodextrin); Paenibacillus macerans [Li 2009a]
- Y89D (the mutant exhibits total and beta-cyclization activities that are greater than that of the wild type by 14.3% and 17.6%, respectively); Niallia circulans [Huang 2016]
- Y89D/D577R (the mutant exhibits total and beta-cyclization activities that are greater than that of the wild type by 14% and 35.1%, respectively); Niallia circulans [Huang 2016]
- Y89G (the mutant exhibits total and beta-cyclization activities that are greater than that of the wild type by 10.6% and 14.6%, respectively); Niallia circulans [Huang 2016]
- Y89G/D577R (the mutant exhibits total and beta-cyclization activities that are greater than that of the wild type by 25% and 29.3%, respectively); Niallia circulans [Huang 2016]
- Y89K (site-directed mutagenesis, the mutant shows a shift in substrate specificity towards the production of alpha-cyclodextrin); Paenibacillus macerans [Li 2009a]
- Y89N (site-directed mutagenesis, the mutant shows a shift in substrate specificity towards the production of alpha-cyclodextrin); Paenibacillus macerans [Li 2009a]
- Y89N (the mutant exhibits total and beta-cyclization activities that are greater than that of the wild type by 8.9% and 13%, respectively); Niallia circulans [Huang 2016]
- Y89N/D577R (the mutant exhibits total and beta-cyclization activities that are greater than that of the wild type by 19.4% and 25.2%, respectively); Niallia circulans [Huang 2016]
- Y89R (site-directed mutagenesis, the mutant shows a great shift in substrate specificity towards the production of alpha-cyclodextrin); Paenibacillus macerans [Li 2009a]
- Y93F (the substitution causes no alpha-cyclodextrin formation, but produces 6% more beta-cyclodextrin, 16% less gamma-cyclodextrin, and decreases its kcat and kcat/Km values); Bacillus sp. (in: Bacteria) [Rostinawati 2015]
- Y96M (mutation increases cyclization activity around 1.5times without any significant reduction of coupling and hydrolyzing activities, conversion yield into cyclodextrins is 28.6% higher than that of wild-type enzyme without any recognizable change in cyclodextrin ratio. Decrease in thermal stability); Cytobacillus firmus [Lee 2003]

Subunits:
- CGTases are five domain proteins with the active site located at the bottom of a (beta/alpha)8-barrel in the A domain. Substrates bind across the enzyme surface in a long groove formed by the domains A and B that can accommodate at least 7 glucose residues at the donor subsites and 3 at the acceptor subsites; Brevibacillus brevis, Geobacillus stearothermophilus, Priestia megaterium, Klebsiella pneumoniae, Bacillus sp. (in: Bacteria), Bacillus licheniformis, Niallia circulans, Paenibacillus macerans, Thermoanaerobacterium thermosulfurigenes, Cytobacillus firmus, Thermoanaerobacter sp., Bacillus ohbensis, Paenibacillus illinoisensis, Paenibacillus sp., Alkalihalobacillus clausii, Anaerobranca gottschalkii, Evansella clarkii, Salipaludibacillus agaradhaerens, Paenibacillus campinasensis, Paenibacillus pabuli, Paenibacillus graminis [Leemhuis 2010]
- enzyme peptide mapping and sequencing, overview. Enzyme structure-function relationship, involving protein ethoxyformylation, overview; Niallia circulans [Costa 2009]
- homology structure modelling; Paenibacillus macerans [Li 2009a]
- x * 56200, SDS-PAGE; Cytobacillus firmus [Moriwaki 2007]
- x * 56230, SDS-PAGE; Cytobacillus firmus [Moriwaki 2007]
- x * 59000, SDS-PAGE; Lysinibacillus sphaericus [Moriwaki 2009]
- x * 60000, SDS-PAGE; uncultured Carboxydocella sp. [Ara 2015]
- x * 62000, SDS-PAGE; Bacillus cereus [Abdel-Naby 2015]
- x * 66000, SDS-PAGE; Paenibacillus macerans, Geobacillus stearothermophilus [Yue 2013, Song 2014, Li 2017a, Tao 2020]
- x * 66400, calculated from amino acid sequence; Bacillus sp. N-227 [Wang 2017]
- x * 69000, SDS-PAGE; Bacillus sp. (in: Bacteria) [Cao 2005]
- x * 70000, SDS-PAGE; Paenibacillus campinasensis, Bacillus sp. N-227, Parageobacillus thermoglucosidasius [Alves-Prado 2007, Wang 2017, Jia 2018]
- x * 71000, SDS-PAGE; Alkalihalobacillus pseudalcaliphilus [Zhang 2017]
- x * 74000, SDS-PAGE; Paenibacillus illinoisensis, Paenibacillus barengoltzii [Lee 2013, Castillo 2018]
- x * 74100, SDS-PAGE; Alkalihalobacillus lehensis [Elbaz 2015]
- x * 74300, sequence calculation; Paenibacillus pabuli [Jemli 2008]
- x * 74352, calculated from amino acid sequence; Paenibacillus illinoisensis [Lee 2013]
- x * 75000, SDS-PAGE; Bacillus sp. (in: Bacteria), Paenibacillus macerans [Rahman 2006, Han 2013a, Goh 2012a, Han 2013b, Han 2020, Han 2017]
- x * 75140, calculated from sequence; Bacillus sp. (in: Bacteria) [Rahman 2006]
- x * 76000, SDS-PAGE; Cytobacillus firmus [Savergave 2008]
- x * 76000, about, His-tagged wild-type and mutant enzymes, SDS-PAGE; Paenibacillus macerans [Li 2009a]
- x * 76390, SDS-PAGE; Bacillus sp. (in: Bacteria) [Rostinawati 2015]
- x * 77000, native and recombinant enzyme, SDS-PAGE; Paenibacillus sp. [Charoensakdi 2007]
- x * 78000, SDS-PAGE; Anaerobranca gottschalkii [Thiemann 2004]
- x * 82000, SDS-PAGE; Haloferax mediterranei [Bautista 2012]
- x * 90000, SDS-PAGE; Bacillus sp. (in: Bacteria) [Jung 2007]
- dimer; Paenibacillus macerans [Tonkova 1998]
- dimer (SDS-PAGE, subunits have no activity); Paenibacillus macerans [Kobayashi 1978]
- monomer; Paenibacillus macerans, Bacillus sp. (in: Bacteria), Niallia circulans, Weizmannia coagulans [DePinto 1968, Nakamura 1976, Stavn 1979, Fujita 1990, Prema 1990, Akimaru 1991, Bovetto 1992a, Tomita 1993, Tonkova 1998]
- monomer (1 * 65000, SDS-PAGE); Weizmannia coagulans [Akimaru 1991]
- monomer (1 * 68000, ATCC 39612/Ha3-3-2, SDS-PAGE); Bacillus sp. (in: Bacteria) [Nomoto 1986]
- monomer (1 * 70000, SDS-PAGE); Bacillus autolyticus, Paenibacillus pabuli, Alkalihalobacillus pseudalcaliphilus [Tomita 1993, Jemli 2007, Atanasova 2011]
- monomer (1 * 71000, SDS-PAGE); Alkalihalobacillus pseudalcaliphilus [Kitayska 2011]
- monomer (1 * 72000, SDS-PAGE); Paenibacillus macerans [Li 2010b]
- monomer (1 * 73400, SDS-PAGE); Priestia megaterium [Pishtiyski 2008]
- monomer (1 * 74000, SDS-PAGE); Bacillus sp. (in: Bacteria) [Fujita 1990]
- monomer (1 * 75000, SDS-PAGE); Bacillus sp. (in: Bacteria) [Sian 2004]
- monomer (1 * 78000, E 192, SDS-PAGE); Niallia circulans [Bovetto 1992a]
- monomer (1 * 78000, SDS-PAGE); Cytobacillus firmus [Gawande 1999]
- monomer (1 * 85000, SDS-PAGE); Salipaludibacillus agaradhaerens [Ibrahim 2012]
- monomer (1 * 85000-88000, ATCC 2783, SDS-PAGE); Niallia circulans [Nakamura 1976]
- monomer (1 * 97400, SDS-PAGE); Bacillus sp. ND1 [Upadhyay 2019]
- monomer 1 * 90000, SDS-PAGE; Bacillus sp. Y112 [Chen 2017]

Molecular weight:
- 103000 Da (C31, gel filtration); Niallia circulans [Pongsawasdi 1988]
- 139000 Da (ATCC 8514, intracelluar enzyme); Paenibacillus macerans [Tonkova 1998]
- 139300 Da (sedimentation and diffusion data); Paenibacillus macerans [DePinto 1968]
- 145000 Da (ATCC 8514, extracelluar enzyme); Paenibacillus macerans [Tonkova 1998]
- 200000 Da; Niallia circulans [Akimaru 1991]
- 33000 Da (gel filtration Superose 6); Weizmannia coagulans [Akimaru 1991]
- 33500 Da (E 192, gel filtration superose 12 column); Niallia circulans [Bovetto 1992a]
- 34000 Da (gel filtration BioGel P-100); Weizmannia coagulans [Akimaru 1991]
- 35000 Da; Bacillus sp. (in: Bacteria), Bacillus ohbensis, Paenibacillus macerans [Akimaru 1991, Tonkova 1998]
- 35000 Da (INMIA T42); Bacillus sp. (in: Bacteria) [Tonkova 1998]
- 35000 Da (gel filtration Superose 6); Paenibacillus macerans [Akimaru 1991]
- 38000 Da; Bacillus sp. (in: Bacteria), Paenibacillus macerans [Akimaru 1991, Tonkova 1998]
- 38000 Da (INMIA T6); Bacillus sp. (in: Bacteria) [Tonkova 1998]
- 38000 Da (gel filtration BioGel P-100); Paenibacillus macerans [Akimaru 1991]
- 42000 Da (INMIA 1919); Bacillus sp. (in: Bacteria) [Tonkova 1998]
- 44000 Da (INMIA A7/1); Bacillus sp. (in: Bacteria) [Tonkova 1998]
- 48500 Da (E 192, Fractogel TSK HW 55 S); Niallia circulans [Bovetto 1992a]
- 56200 Da (x * 56200, SDS-PAGE); Cytobacillus firmus [Moriwaki 2007]
- 56230 Da (x * 56230, SDS-PAGE); Cytobacillus firmus [Moriwaki 2007]
- 58000 Da (strain ATCC 21783, gel filtration); Niallia circulans [Maekelae 1988]
- 59000 Da (x * 59000, SDS-PAGE); Lysinibacillus sphaericus [Moriwaki 2009]
- 60000 Da (x * 60000, SDS-PAGE); uncultured Carboxydocella sp. [Ara 2015]
- 62000 Da (strain BIO-13m, gel filtration); Weizmannia coagulans [Abelyan 2002]
- 62000 Da (x * 62000, SDS-PAGE); Bacillus cereus [Abdel-Naby 2015]
- 64000 Da; Bacillus subtilis [Akimaru 1991]
- 65000 Da; Paenibacillus macerans, Weizmannia coagulans [Akimaru 1991, Abelyan 2002]
- 65000 Da (sedimentation equilibrium, SDS-PAGE); Weizmannia coagulans [Akimaru 1991]
- 65000 Da (strain BIO-2m, gel filtration); Paenibacillus macerans [Abelyan 2002]
- 65500 Da (amino acid composition); Weizmannia coagulans [Akimaru 1991]
- 66000 Da; Priestia megaterium [Akimaru 1991]
- 66000 Da (gel filtration); Thermoactinomyces vulgaris [Abelyan 2002]
- 66000 Da (x * 66000, SDS-PAGE); Paenibacillus macerans [Yue 2013, Song 2014]
- 66800 Da; Geobacillus stearothermophilus [Chung 1998]
- 66800 Da (wild-type and mutants, SDS-PAGE); Geobacillus stearothermophilus [Lee 2002]
- 67000 Da (extracellular enzyme); Paenibacillus macerans [Tonkova 1998]
- 67000 Da (gel filtration); Paenibacillus macerans [Stavn 1979]
- 68000 Da; Geobacillus stearothermophilus, Bacillus sp. (in: Bacteria), Paenibacillus macerans, Thermoanaerobacterium thermosulfurigenes [Akimaru 1991, Tomita 1993, Tonkova 1998]
- 68000 Da (Ha3-3-2, SDS-PAGE); Bacillus sp. (in: Bacteria) [Nomoto 1986]
- 68000 Da (gel filtration); Bacillus autolyticus, Alkalihalobacillus pseudalcaliphilus [Tomita 1993, Atanasova 2011]
- 68000 Da (sedimentation equilibrium, amino acid composition); Paenibacillus macerans [Akimaru 1991]
- 68200 Da (gel filtration); Priestia megaterium [Pishtiyski 2008]
- 69000 Da (x * 69000, SDS-PAGE); Bacillus sp. (in: Bacteria) [Cao 2005]
- 70000 Da; Geobacillus stearothermophilus, Salimicrobium halophilum [Tomita 1993, Doukyu 2003]
- 70000 Da (1 * 70000, SDS-PAGE); Paenibacillus pabuli, Alkalihalobacillus pseudalcaliphilus [Jemli 2007, Atanasova 2011]
- 70000 Da (SDS-PAGE); Bacillus autolyticus, Paenibacillus illinoisensis [Tomita 1993, Doukyu 2003]
- 70000 Da (gel filtration); Salimicrobium halophilum [Abelyan 2002]
- 70000 Da (strain B-4006, gel filtration); Geobacillus stearothermophilus [Abelyan 2002]
- 70000 Da (strain BIO-9m, gel filtration); Bacillus licheniformis [Abelyan 2002]
- 70000 Da (x * 70000, SDS-PAGE); Paenibacillus campinasensis [Alves-Prado 2007]
- 70500 Da (ATCC 21783, SDS-PAGE); Niallia circulans [Maekelae 1988]
- 71000 Da (INMIA 3849); Salimicrobium halophilum [Tonkova 1998]
- 71000 Da (PAGE); Alkalihalobacillus pseudalcaliphilus [Kitayska 2011]
- 72000 Da; Bacillus sp. (in: Bacteria) [Prema 1990]
- 72000 Da (1 * 72000, SDS-PAGE); Paenibacillus macerans [Li 2010b]
- 72000 Da (SDS-PAGE); Bacillus sp. (in: Bacteria) [Aoki 1987]
- 73400 Da (1 * 73400, SDS-PAGE); Priestia megaterium [Pishtiyski 2008]
- 74000 Da; Paenibacillus macerans, Bacillus licheniformis [Fujita 1990, Tonkova 1998, Abelyan 2002]
- 74000 Da (AL-6); Bacillus sp. (in: Bacteria) [Tonkova 1998]
- 74000 Da (IAM 1243); Paenibacillus macerans [Tonkova 1998]
- 74000 Da (gel filtration, SDS-PAGE); Bacillus sp. (in: Bacteria) [Fujita 1990]
- 74000 Da (strain B-4025, gel filtration); Bacillus licheniformis [Abelyan 2002]
- 74000 Da (x * 74000, SDS-PAGE); Paenibacillus illinoisensis [Lee 2013]
- 74010 Da (strain IFO3490, amino acid composition deduced from nucleotide sequence); Paenibacillus macerans [Fujiwara 1992b]
- 74100 Da (x * 74100, SDS-PAGE); Alkalihalobacillus lehensis [Elbaz 2015]
- 74300 Da (x * 74300, sequence calculation); Paenibacillus pabuli [Jemli 2008]
- 74352 Da (x * 74352, calculated from amino acid sequence); Paenibacillus illinoisensis [Lee 2013]
- 75000 Da (1 * 75000, SDS-PAGE); Bacillus sp. (in: Bacteria) [Sian 2004]
- 75000 Da (about, mass spectrometry); Priestia megaterium [Pishtiyski 2008]
- 75000 Da (gel filtration); Paenibacillus macerans [Li 2010b]
- 75000 Da (x * 75000, SDS-PAGE); Bacillus sp. (in: Bacteria), Paenibacillus macerans [Rahman 2006, Han 2013a, Goh 2012a, Han 2013b]
- 75140 Da (x * 75140, calculated from sequence); Bacillus sp. (in: Bacteria) [Rahman 2006]
- 75370 Da (strain NO2, amino acid composition deduced from nucleotide sequence); Geobacillus stearothermophilus [Fujiwara 1992b]
- 76000 Da (x * 76000, SDS-PAGE); Cytobacillus firmus [Savergave 2008]
- 76000 Da (x * 76000, about, His-tagged wild-type and mutant enzymes, SDS-PAGE); Paenibacillus macerans [Li 2009a]
- 76390 Da (x * 76390, SDS-PAGE); Bacillus sp. (in: Bacteria) [Rostinawati 2015]
- 77000 Da (SDS-PAGE); Thermococcus kodakarensis [Rashid 2002]
- 77000 Da (x * 77000, native and recombinant enzyme, SDS-PAGE); Paenibacillus sp. [Charoensakdi 2007]
- 78000 Da (E 192, 2 isozymes, gel filtration, SDS-PAGE); Niallia circulans [Bovetto 1992a, Villette 1993]
- 78000 Da (SDS-PAGE); Cytobacillus firmus [Gawande 1999]
- 78000 Da (x * 78000, SDS-PAGE); Anaerobranca gottschalkii [Thiemann 2004]
- 79000 Da (gel filtration); Bacillus sp. (in: Bacteria) [Sian 2004]
- 80000 Da; Niallia circulans, Bacillus ohbensis [Tonkova 1998]
- 80000 Da (strain B-4018, gel filtration); Niallia circulans [Abelyan 2002]
- 82000 Da (gel filtration); Cytobacillus firmus [Gawande 1999]
- 82000 Da (strain B-3103, gel filtration); Alkalihalobacillus alcalophilus [Abelyan 2002]
- 82000 Da (strain BIO-3m, gel filtration); Niallia circulans [Abelyan 2002]
- 82000 Da (x * 82000, SDS-PAGE); Haloferax mediterranei [Bautista 2012]
- 83000 Da (SDS-PAGE); Thermococcus sp. [Tachibana 1999]
- 85000 Da (1 * 85000, SDS-PAGE); Salipaludibacillus agaradhaerens [Ibrahim 2012]
- 85000 Da (strain BA-4229, gel filtration); Alkalihalobacillus alcalophilus [Abelyan 2002]
- 85000-88000 Da; Niallia circulans [Akimaru 1991]
- 85000-88000 Da (ATCC 21783, gel filtration, SDS-PAGE); Niallia circulans [Nakamura 1976]
- 88000 Da; Niallia circulans [Akimaru 1991]
- 88000 Da (ATCC 21783); Niallia circulans [Tonkova 1998]
- 89000 Da (gel filtration); Salipaludibacillus agaradhaerens [Ibrahim 2012]
- 90000 Da (x * 90000, SDS-PAGE); Bacillus sp. (in: Bacteria) [Jung 2007]
- 90000 gel filtration; Bacillus sp. Y112 [Chen 2017]

References:
[DePinto 1968] DePinto, J.A.; Campbell, L.L. Purification and properties of the amylase of Bacillus macerans (1968), Biochemistry, 7, 114-120.
[Nakamura 1976] Nakamura, N.; Horikoshi, K. Purification and properties of neutral-cyclodextrin glycosyl-transferase of an alkalophilic Bacillus sp. (1976), Agric. Biol. Chem., 40, 1785-1791.
[Kobayashi 1978] Kobayashi, S.; Kainuma, K.; Suzuki, S. Purification and some properties of Bacillus macerans cycloamylose (cyclodextrin) glucanotransferase (1978), Carbohydr. Res., 61, 229-238.
[Stavn 1979] Stavn, A.; Granum, P.E. Purification and physiocochemical properties of an extra-cellular cycloamylose (cyclodextrin) glucanotransferase from Bacillus macerans (1979), Carbohydr. Res., 75, 243-250.
[Nomoto 1986] Nomoto, M.; Chen, C.C.; Sheu, D.C. Purification and characterization of cyclodextrin glucanotransferase from an alkalophilic bacterium of Taiwan (1986), Agric. Biol. Chem., 50, 2701-2707.
[Aoki 1987] Aoki, H.; Yao, D.; Misawa, M. Production and characterization of a thermostable bacterial cyclodextrin glycosyltransferase (1987), Prog. Biotechnol., 3, 81-93.
[Maekelae 1988] Maekelae, M.; Mattsson, P.; Schinina, M.E.; Korpela, T. Purification and properties of cyclomaltodextrin glucanotransferase from an alkalophilic Bacillus (1988), Biotechnol. Appl. Biochem., 10, 414-427.
[Pongsawasdi 1988] Pongsawasdi, P.; Yagisawa, M. Purification and properties of cyclomaltodextrin glucanotransferase from Bacillus circulans (1988), Agric. Biol. Chem., 52, 1099-1103.
[Fujita 1990] Fujita, Y.; Tsubouchi, H.; Inagi, Y.; Tomita, K.; Ozaki, A.; Nakanishi, K. Purification and properties of cyclodextrin glycosyltransferase from Bacillus sp. AL-6 (1990), J. Ferment. Bioeng., 70, 150-154.
[Prema 1990] Prema, P.; Sreedharan V.P.; Raja, K.C.M.; Ramakrishna, S.V.in Studies on cyclodextrin glycosyltransferase production and characterization (1990), Min. Int. Symp. Cyclodextrins, 5th Ed. (Duchene, D. , ed. ) Sante, Paris Fr., , 46-49.
[Akimaru 1991] Akimaru, K.; Yagi, T.; Yamamoto, S. Purification and properties of Bacillus coagulans cyclomaltodextrin glucanotransferase (1991), J. Ferment. Bioeng., 71, 322-328.
[Bovetto 1992a] Bovetto, L.J.; Backer, D.P.; Villette, J.R.; Sicard, P.J.; Bouquelet, S.J.L. Cyclomaltodextrin glucanotransferase from Bacillus circulans E 192. I. Purification and characterization of the enzyme (1992), Biotechnol. Appl. Biochem., 15, 48-58.
[Fujiwara 1992b] Fujiwara, S.; Kakihara, H.; Woo, K.B.; Lejeune, A.; Kanemoto, M.; Sakaguchi, K.; Imanaka, T. Cyclization characteristics of cyclodextrin glucanotransferase are conferred by the NH2-terminal region of the enzyme (1992), Appl. Environ. Microbiol., 58, 4016-4025.
[Tomita 1993] Tomita, K.; Kaneda, M.; Kawamura, K.; Nakanishi, K. Purification and properties of a cyclodextrin glucanotransferase from Bacillus autolyticus 11149 and selective formation of beta-cyclodextrin (1993), J. Ferment. Bioeng., 75, 89-92.
[Villette 1993] Villette, J.R.; Helbecque, N.; Albani, J.R.; Sicard, P.J.; Bouquelet, J.L. Cyclomaltodextrin glucanotransferase from Bacillus circulans E 192: nitration with tetranitromethane (1993), Biotechnol. Appl. Biochem., 17, 205-216.
[Nakamura 1994] Nakamura, A.; Haga, K.; Yamane, K. Four aromatic residues in the active center of cyclodextrin glucanotransferase from alkalophilic Bacillus sp. 1011: effects of replacements on substrate binding and cyclization characteristics (1994), Biochemistry, 33, 9929-9936.
[Chung 1998] Chung, H.C.; Yoon, S.H.; Lee, M.J.; Kim, M.J.; Kweon, K.S.; Lee, I.W.; Kim, J.W.; Oh, B.H.; Lee, H.S.; Spiridonova, V.A.; Park, K.H. Characterization of a thermostable cyclodextrin glucanotransferase isolated from Bacillus stearothermophilus ET1 (1998), J. Agric. Food Chem., 46, 952-959.
[Tonkova 1998] Tonkova, A. Bacterial cyclodextrin glucanotransferase (1998), Enzyme Microb. Technol., 22, 678-686.
[Gawande 1999] Gawande, B.N.; Goel, A.; Patkar, A.Y.; Nene, S.N. Purification and properties of a novel raw starch degrading cyclomaltodextrin glucanotransferase from Bacillus firmus (1999), Appl. Microbiol. Biotechnol., 51, 504-509.
[Tachibana 1999] Tachibana, Y.; Kuramura, A.; Shirasaka, N.; Suzuki, Y.; Yamamoto, T.; Fujiwara, S.; Takagi, M.; Imanaka, T. Purification and characterization of an extremely thermostable cyclomaltodextrin glucanotransferase from a newly isolated hyperthermophilic archaeon, a Thermococcus sp (1999), Appl. Environ. Microbiol., 65, 1991-1997.
[Abelyan 2002] Abelyan, V.A.; Balayan, A.M.; Manukyan, L.S.; Afyan, K.B.; Meliksetyan, V.S.; Andreasyan, N.A.; Markosyan, A.A. Characteristics of cyclodextrin production using cyclodextrin glucanotransferases from various groups of microorganisms (2002), Appl. Biochem. Microbiol., 38, 616-624.
[Lee 2002] Lee, S.H.; Kim, Y.W.; Lee, S.; Auh, J.H.; Yoo, S.S.; Kim, T.J.; Kim, J.W.; Kim, S.T.; Rho, H.J.; Choi, J.H.; Kim, Y.B.; Park, K.H. Modulation of cyclizing activity and thermostability of cyclodextrin glucanotransferase and its application as an antistaling enzyme (2002), J. Agric. Food Chem., 50, 1411-1415.
[Rashid 2002] Rashid, N.; Cornista, J.; Ezaki, S.; Fukui, T.; Atomi, H.; Imanaka, T. Characterization of an archaeal cyclodextrin glucanotransferase with a novel C-terminal domain (2002), J. Bacteriol., 184, 777-784.
[Doukyu 2003] Doukyu, N.; Kuwahara, H.; Aono, R. Isolation of Paenibacillus illinoisensis that produces cyclodextrin glucanotransferase resistant to organic solvents (2003), Biosci. Biotechnol. Biochem., 67, 334-340.
[Thiemann 2004] Thiemann, V.; Donges, C.; Prowe, S.G.; Sterner, R.; Antranikian, G. Characterisation of a thermoalkali-stable cyclodextrin glycosyltransferase from the anaerobic thermoalkaliphilic bacterium Anaerobranca gottschalkii (2004), Arch. Microbiol., 182, 226-235.
[Cao 2005] Cao, X.; Jin, Z.; Wang, X.; Chen, F. A novel cyclodextrin glycosyltransferase from an alkalophilic Bacillus species: purification and characterization (2005), Food Res. Int., 38, 309-314.
[Lee 2003] Lee, K.W.; Shin, H.D.; Lee, Y.H. Catalytic function and affinity purification of site-directed mutant beta-cyclodextrin glucanotransferase from alkalophilic Bacillus firmus var. alkalophilus (2003), J. Mol. Catal. B, 26, 157-165.
[Sian 2004] Sian, H.K.; Said, M.; Hassan, O.; Kamaruddin, K.; Ismail, A.F.; Rahman, R.A.; Mahmood, N.A.N.; Illias, R.M. Purification and characterization of cyclodextrin glucanotransferase from alkalophilic Bacillus sp. G1 (2004), Proc. Biochem., 40, 1101-1111.
[Rahman 2006] Rahman, K.; Illias, R.M.; Hassan, O.; Mahmood, N.A.; Rashid, N.A. Molecular cloning of a cyclodextrin glucanotransferase gene from alkalophilic Bacillus sp. TS1-1 and characterization of the recombinant enzyme (2006), Enzyme Microb. Technol., 39, 74-84.
[Alves-Prado 2007] Alves-Prado, H.F.; Gomes, E.; da Silva, R. Purification and characterization of a cyclomaltodextrin glucanotransferase from Paenibacillus campinasensis strain H69-3 (2007), Appl. Biochem. Biotechnol., 137-140, 41-55.
[Pishtiyski 2008] Pishtiyski, I.; Popova, V.; Zhekova, B. Characterization of cyclodextrin glucanotransferase produced by Bacillus megaterium (2008), Appl. Biochem. Biotechnol., 144, 263-272.
[Jemli 2007] Jemli, S.; Ben Messaoud, E.; Ayadi-Zouari, D.; Naili, B.; Khemakhem, B.; Bejar, S. A beta-cyclodextrin glycosyltransferase from a newly isolated Paenibacillus pabuli US132 strain: purification, properties and potential use in bread-making (2007), Biochem. Eng. J., 34, 44-50.
[Jung 2007] Jung, S.; Kim, T.; Lee, K.; Lee, Y. Catalytic properties of beta -cyclodextrin glucanotransferase from alkalophilic Bacillus sp. BL-12 and intermolecular transglycosylation of stevioside (2007), Biotechnol. Bioprocess Eng., 12, 207-212.
[Charoensakdi 2007] Charoensakdi, R.; Murakami, S.; Aoki, K.; Rimphanitchayakit, V.; Limpaseni, T. Cloning and expression of cyclodextrin glycosyltransferase gene from Paenibacillus sp. T16 isolated from hot spring soil in northern Thailand (2007), J. Biochem. Mol. Biol., 40, 333-340.
[Jemli 2008] Jemli, S.; Ben Messaoud, E.; Ben Mabrouk, S.; Bejar, S. The cyclodextrin glycosyltransferase of Paenibacillus pabuli US132 strain: molecular characterization and overproduction of the recombinant enzyme (2008), J. Biomed. Biotechnol., 2008, 692573.
[Moriwaki 2007] Moriwaki, C.; Costa, G.L.; Pazzetto, R.; Zanin, G.M.; Moraes, F.F.; Portilho, M.; Matioli, G. Production and characterization of a new cyclodextrin glycosyltransferase from Bacillus firmus isolated from Brazilian soil (2007), Process Biochem., 42, 1384-1390.
[Li 2009a] Li, Z.; Zhang, J.; Wang, M.; Gu, Z.; Du, G.; Li, J.; Wu, J.; Chen, J. Mutations at subsite -3 in cyclodextrin glycosyltransferase from Paenibacillus macerans enhancing alpha-cyclodextrin specificity (2009), Appl. Microbiol. Biotechnol., 83, 483-490.
[Leemhuis 2010] Leemhuis, H.; Kelly, R.M.; Dijkhuizen, L. Engineering of cyclodextrin glucanotransferases and the impact for biotechnological applications (2010), Appl. Microbiol. Biotechnol., 85, 823-835.
[Savergave 2008] Savergave, L.; Dhule, S.; Jogdand, V.; Nene, S.; Gadre, R. Production and single step purification of cyclodextrin glycosyltransferase from alkalophilic Bacillus firmus by ion exchange chromatography (2008), Biochem. Eng. J., 39, 510-515.
[Moriwaki 2009] Moriwaki, C.; Ferreira, L.; Rodella, J.; Matioli, G. A novel cyclodextrin glycosyltransferase from Bacillus sphaericus strain 41: production, characterization and catalytic properties (2009), Biochem. Eng. J., 48, 124-131.
[Costa 2009] Costa, H.; del Canto, S.; Ferrarotti, S.; de Jimenez Bonino, M.B. Structure-function relationship in cyclodextrin glycosyltransferase from Bacillus circulans DF 9R (2009), Carbohydr. Res., 344, 74-79.
[Kitayska 2011] Kitayska, T.; Petrova, P.; Ivanova, V.; Tonkova, A.I. Purification and properties of a new thermostable cyclodextrin glucanotransferase from Bacillus pseudalcaliphilus 8SB (2011), Appl. Biochem. Biotechnol., 165, 1285-1295.
[Han 2013a] Han, R.; Liu, L.; Shin, H.D.; Chen, R.R.; Du, G.; Chen, J. Site-saturation engineering of lysine 47 in cyclodextrin glycosyltransferase from Paenibacillus macerans to enhance substrate specificity towards maltodextrin for enzymatic synthesis of 2-O-D-glucopyranosyl-L-ascorbic acid (AA-2G) (2013), Appl. Microbiol. Biotechnol., 97, 5851-5860.
[Li 2010b] Li, Z.; Li, B.; Gu, Z.; Du, G.; Wu, J.; Chen, J. Extracellular expression and biochemical characterization of alpha-cyclodextrin glycosyltransferase from Paenibacillus macerans (2010), Carbohydr. Res., 345, 886-892.
[Bautista 2012] Bautista, V.; Esclapez, J.; Perez-Pomares, F.; Martinez-Espinosa, R.M.; Camacho, M.; Bonete, M.J. Cyclodextrin glycosyltransferase: a key enzyme in the assimilation of starch by the halophilic archaeon Haloferax mediterranei (2012), Extremophiles, 16, 147-159.
[Ibrahim 2012] Ibrahim, A.S.; Al-Salamah, A.A.; El-Tayeb, M.A.; El-Badawi, Y.B.; Antranikian, G. A novel cyclodextrin glycosyltransferase from alkaliphilic Amphibacillus sp. NPST-10: purification and properties (2012), Int. J. Mol. Sci., 13, 10505-10522.
[Goh 2012a] Goh, P.H.; Illias, R.M.; Goh, K.M. Rational mutagenesis of cyclodextrin glucanotransferase at the calcium binding regions for enhancement of thermostability (2012), Int. J. Mol. Sci., 13, 5307-5323.
[Atanasova 2011] Atanasova, N.; Kitayska, T.; Bojadjieva, I.; Yankov, D.; Tonkova, A. A novel cyclodextrin glucanotransferase from alkaliphilic Bacillus pseudalcaliphilus 20RF: purification and properties (2011), Process Biochem., 46, 116-122.
[Yue 2013] Yue, Y.; Liu, S.; Li, H.; Song, B.; Xie, T.; Sun, Y.; Chao, Y.; Qian, S. Crystallization and preliminary X-ray diffraction studies of Tyr167His mutant alpha-cyclodextrin glucanotransferase from Bacillus macerans (2013), Acta Crystallogr. Sect. F, 69, 1186-1189.
[Han 2013b] Han, R.; Liu, L.; Shin, H.; Chen, R.; Li, J.; Du, G.; Chen, J. Systems engineering of tyrosine 195, tyrosine 260, and glutamine 265 in cyclodextrin glycosyltransferase from Paenibacillus macerans to enhance maltodextrin specificity for 2-O-D-glucopyranosyl-L-ascorbic acid synthesis (2013), Appl. Environ. Microbiol., 79, 672-677.
[Elbaz 2015] Elbaz, A.F.; Sobhi, A.; ElMekawy, A. Purification and characterization of cyclodextrin beta-glucanotransferase from novel alkalophilic bacilli (2015), Bioprocess Biosyst. Eng., 38, 767-776.
[Rostinawati 2015] Rostinawati, T.; Riani, C.; Elfahmi, E.; Sumirtapura, Y.; Retnoningrum, D. Y93F substitution of cyclodextrin glucanotransferase from Bacillus sp. A2-5a and its enzyme characterization (2015), Biotechnology, 14, 181-187.
[Ara 2015] Ara, K.Z.; Lundemo, P.; Fridjonsson, O.H.; Hreggvidsson, G.O.; Adlercreutz, P.; Karlsson, E.N. A CGTase with high coupling activity using gamma-cyclodextrin isolated from a novel strain clustering under the genus Carboxydocella (2015), Glycobiology, 25, 514-523.
[Abdel-Naby 2015] Abdel-Naby, M.A.; Fouad, A.A.; El-Refai, H.A. Catalytic and thermodynamic properties of glycosylated Bacillus cereus cyclodextrin glycosyltransferase (2015), Int. J. Biol. Macromol., 76, 132-137.
[Xie 2014] Xie, T.; Hou, Y.; Li, D.; Yue, Y.; Qian, S.; Chao, Y. Structural basis of a mutant Y195I alpha-cyclodextrin glycosyltransferase with switched product specificity from alpha-cyclodextrin to beta-/gamma-cyclodextrin (2014), J. Biotechnol., 182-183, 92-96.
[Chen 2015] Chen, F.; Xie, T.; Yue, Y.; Qian, S.; Chao, Y.; Pei, J. Molecular dynamic analysis of mutant Y195I alpha-cyclodextrin glycosyltransferase with switched product specificity from alpha-cyclodextrin to beta-cyclodextrin (2015), J. Mol. Model., 21, 208.
[Song 2014] Song, B.; Yue, Y.; Xie, T.; Qian, S.; Chao, Y. Mutation of tyrosine167histidine at remote substrate binding subsite -6 in alpha-cyclodextrin glycosyltransferase enhancing alpha-cyclodextrin specificity by directed evolution (2014), Mol. Biotechnol., 56, 232-239.
[Lee 2013] Lee, Y.; Zhou, Y.; Park, D.; Chang, J.; Choi, Y. beta-Cyclodextrin production by the cyclodextrin glucanotransferase from Paenibacillus illinoisensis ZY-08: Cloning, purification, and properties (2013), World J. Microbiol. Biotechnol., 29, 865-873.
[Wang 2017] Wang, H.; Zhou, W.; Li, H.; Rie, B.; Piao, C. Improved activity of beta-cyclodextrin glycosyltransferase from Bacillus sp. N-227 via mutagenesis of the conserved residues (2017), 3 Biotech, 7, 149 .
[Li 2017a] Li, Y.; Liu, J.; Wang, Y.; Liu, B.; Xie, X.; Jia, R.; Li, C.; Li, Z. A two-stage temperature control strategy enhances extracellular secretion of recombinant alpha-cyclodextrin glucosyltransferase in Escherichia coli (2017), AMB Express, 7, 165 .
[Han 2020] Han, R.; Ni, J.; Zhou, J.; Dong, J.; Xu, G.; Ni, Y. Engineering of cyclodextrin glycosyltransferase reveals pH-regulated mechanism of enhanced long-chain glycosylated sophoricoside specificity (2020), Appl. Environ. Microbiol., 86, e00004-20 .
[Tao 2020] Tao, X.; Su, L.; Wang, L.; Chen, X.; Wu, J. Improved production of cyclodextrin glycosyltransferase from Bacillus stearothermophilus NO2 in Escherichia coli via directed evolution (2020), Appl. Microbiol. Biotechnol., 104, 173-185 .
[Upadhyay 2019] Upadhyay, D.; Sharma, S.; Shrivastava, D.; Kulshreshtha, N.M. Production and characterization of beta-cyclodextrin glucanotransferase from Bacillus sp. ND1 (2019), J. Basic Microbiol., 59, 192-205 .
[Chen 2017] Chen, X.; Huang, L.; Sun, J.; Liu, J.; Wang, W.; Sun, M.; Hao, J. Production and characterization of a new alpha-cyclodextrin glycosyltransferase from a marine strain of Bacillus sp. Y112 (2017), J. Biobased Mat. Bioenergy, 11, 236-241 .
[Zhang 2017] Zhang, J.; Zhang, Y.; Li, M. High-level secretion and characterization of cyclodextrin glycosyltransferase in recombinant Komagataella phaffii (2017), J. Biotechnol., 259, 126-134 .
[Han 2017] Han, R.; Ge, B.; Jiang, M.; Xu, G.; Dong, J.; Ni, Y. High production of genistein diglucoside derivative using cyclodextrin glycosyltransferase from Paenibacillus macerans (2017), J. Ind. Microbiol. Biotechnol., 44, 1343-1354 .
[Huang 2016] Huang, M.; Ren, J.; Li, C.; Gu, Z.; Hong, Y.; Cheng, L.; Li, Z. Double mutations enhance beta-cyclization activity of cyclodextrin glycosyltransferase from Bacillus circulans (2016), J. Mol. Catal. B, 133, S100-S105 .
[Sonnendecker 2019b] Sonnendecker, C.; Melzer, S.; Zimmermann, W. Engineered cyclodextrin glucanotransferases from Bacillus sp. G-825-6 produce large-ring cyclodextrins with high specificity (2019), MicrobiologyOpen, 8, e00757 .
[Castillo 2018] Castillo, J.; Caminata Landriel, S.; Sanchez Costa, M.; Taboga, O.A.; Berenguer, J.; Hidalgo, A.; Ferrarotti, S.A.; Costa, H. A single mutation in cyclodextrin glycosyltransferase from Paenibacillus barengoltzii changes cyclodextrin and maltooligosaccharides production (2018), Protein Eng. Des. Sel., 31, 399-407 .
[Jia 2018] Jia, X.; Ye, X.; Chen, J.; Lin, X.; Vasseur, L.; You, M. Purification and biochemical characterization of a cyclodextrin glycosyltransferase from Geobacillus thermoglucosidans CHB1 (2018), Starch Staerke, 70, 1700016 .